isopropylamine degradation

Source: MetaCyc pathway diagram

Identifier: PWY-5736

Processes:
1. ATP + glu + isopropylamine => ADP + γ-glutamyl-isopropylamide + H+ + phosphate
   catalysed by: IpuC
2. NAD(P)H + H+ + O2 + γ-glutamyl-isopropylamide => N-(γ-L-glutamyl)-L-alaninol + NAD(P)+ + H2O
   catalysed by: cytochrome P450 monooxygenase system (IpuA, IpuE, IpuB, IpuD)
3. H2O + N-(γ-L-glutamyl)-L-alaninol => glu + L-alaninol
   catalysed by: IpuF
4. L-alaninol + NAD(P)+ => L-2-aminopropionaldehyde + NAD(P)H + H+
5. H2O + L-2-aminopropionaldehyde + NAD(P)+ => 2 H+ + NAD(P)H + ala
   catalysed by: IpuI; IpuH
6. L-alaninol => 1-propanal + ammonium
7. H2O + 1-propanal + NAD(P)+ => 2 H+ + NAD(P)H + propanoate
   catalysed by: IpuI; IpuH
